Reaction: Sterol <-> (S)-2,3-Epoxysqualene (SABIO-RK)
Pathways: Steroid biosynthesis; Ubiquinone and other terpenoid-quinone biosynthesis
KEGG Reaction: R02116